Pathway: L-leucine biosynthesis
Organism: Acidithiobacillus ferrooxidans (strain ATCC 53993 / BNL-5-31) (Leptospirillum ferrooxidans (ATCC 53993))

Class: Amino-acid biosynthesis

Sub-pathway: L-leucine from 3-methyl-2-oxobutanoate
Step 2 of 4: 3-isopropylmalate dehydratase large subunit, gene leuC (Lferr_0775), UniProt B5ENJ1, EC 4.2.1.33
  (2R,3S)-3-isopropylmalate = (2S)-2-isopropylmalate [RHEA:32287]
  Cofactors: [4Fe-4S] cluster
  Function: Catalyzes the isomerization between 2-isopropylmalate and 3-isopropylmalate, via the formation of 2-isopropylmaleate.
  Evidence for the pathway: by sequence model
Step 2 of 4: 3-isopropylmalate dehydratase small subunit, gene leuD (Lferr_0776), UniProt B5ENJ2, EC 4.2.1.33
  (2R,3S)-3-isopropylmalate = (2S)-2-isopropylmalate [RHEA:32287]
  Function: Catalyzes the isomerization between 2-isopropylmalate and 3-isopropylmalate, via the formation of 2-isopropylmaleate.
  Evidence for the pathway: by sequence model
